SynGO synapse annotation of Kif21a
Organism: Rattus norvegicus
Type: Gene Ontology causal activity model
Rationale: Figure 1: NCKX2 (SLC24A2) interacts with KIF21A in yeast two-hybrid and immunoprecipitation assays. Figure 2c,d: "We performed immunocytochemistry on cultured hippocampal neurons expressing FLAG-KIF21A. Triple immunostaining with anti-FLAG, anti-NCKX2ext and anti-NF-H revealed that endogenous NCKX2 was colocalized with FLAG-KIF21A at the axon" Figure 2g: "The line profiles of NCKX2 (green) and FLAG-KIF21A (red) fluorescence intensities as well as the PDM image demonstrate that the NCKX2/FLAG-KIF21A complexes are localized in puncta along the axon fiber and in the axon terminal" Figure 3: Axonal transport of NCKX2 is mediated by KIF21A. Figure 4: Knockdown of KIF21A abolishes the axonal transport of NCKX2. Figure 5: Knockdown of KIF21A alters calcium kinetics at the axon terminal.. Experimental description: M&M: "In brief, 2 weeks before neuronal culture, astrocytes were obtained by passing a cortical cell suspension from postnatal day 1 (P1) Sprague Dawley (SD) rat of either sex through a cell strainer (40 μm mesh; Falcon; BD Biosciences Discovery Labware), and then cultured"

Annotated activities:
1. activity of Kif21a [PMID 22442075]
   occurs in: presynapse (part of hippocampal formation) [PMID 22442075]

Gene products: Kif21a